An enzyme

Name of this enzyme: Transferred to 1.14.14.51
EC 1.14.13.48
Class: Oxidoreductases > Acting on paired donors, with incorporation or reduction of molecular oxygen > With NADH or NADPH as one donor, and incorporation of one atom of oxygen into the other donor

Comment
* Transferred entry: (S)-limonene 6-monooxygenase. Now classified as EC 1.14.14.51, (S)-limonene 6-monooxygenase

History
* EC 1.14.13.48 created 1992, modified 2003, deleted 2017
